CueR regulon
Shewanella sp W3-18-1, RegPrecise 3

Biological process: Copper resistance
Effector: Copper ion, (Cu+)
Regulator family: MerR
Regulator locus tag: Sputw3181_2694
Regulog: CueR - Shewanellaceae
Regulator type: Transcription factor
Regulation mode: activator (repressor)
Size: 2 genes in 2 operons
Method: comparative genomics reconstruction; positions are relative to the first gene's start codon

Regulated operons:
- copA. Site: ACTCTCCCGTGATGGGAGACT at -65 (score 6.5). Genes: copA (Sputw3181_2693): Copper-translocating P-type ATPase (EC 3.6.3.4).
- cueR. Site: AGTCTCCCATCACGGGAGAGT at -86 (score 6.5). Genes: cueR (Sputw3181_2694): Copper-responsive transcriptional regulator, MerR family.
